Organism: Mus musculus
Source: PhosphoSitePlus regulatory sites

Modified sites with a known effect (2):
- S387 phosphorylation: ERDPAATsSTLGLQE | process: carcinogenesis, induced; cell growth, induced | PMID 36418376
- T389 phosphorylation: DPAATSStLGLQENM | process: carcinogenesis, induced; cell growth, induced | PMID 36418376

Protein: P2rx1 (purinergic receptor P2X, ligand-gated ion channel, 1)
Protein type: Channel, ligand-gated; Membrane protein, integral; Membrane protein, multi-pass
UniProt: P51576
